(Gal)3 (GlcNAc)5 (LFuc)1 (Man)3 (Neu5Ac)3 (Asn)1
KEGG glycan G10766

[Properties]
Mass: 3008.7 (Asn)
Composition: (Gal)3 (GlcNAc)5 (LFuc)1 (Man)3 (Neu5Ac)3 (Asn)1

[Cross-references]
CCSD
GlyTouCan: G33241WC
JCGGDB: JCGG-STR026287
